DNA Replication Inhibitor Geminin and Retinoic Acid Signaling Participate in Complex Interactions Associated With Pluripotency
DNA Replication Inhibitor Geminin and Retinoic Acid Signaling Participate in Complex Interactions Associated With Pluripotency. SPYRIDON CHAMPERIS TSANIRAS, et al. Cancer Genomics Proteomics. 2019 Nov-Dec;16(6):593-601. PMC6885373, Figure 1

. The signaling events involving geminin, RA signaling and pluripotency factors. RA modulates Wnt signaling (shown in black). Once inside the nucleus, it inhibits Nanog, Oct4, geminin (Gmnn) and Hox gene expression (shown in red), however, whether it mediates these effects through RAR is not known. In turn, RAR modulates Hox and c-myc expression (shown in white) and physically interacts with Brg1 and Smarcd3, while it may bind to the Oct4 and Gmnn genomic loci (shown in green). RAR and Brm are postulated to induce chromatin remodeling and inhibit Nanog and Oct4 expression, upon RA induction, while RAR also modulates Hox gene expression, possibly in co-operation with Brg1. Gmnn regulates Hox expression (shown in white), interacts with Hox and Brg1 proteins and shares bidirectional inhibition with the Wnt signaling pathway (shown in red). HNF4 is predicted to bind to Oct4 and Gmnn sequences (shown in green), while COUP-TF is known to inhibit Oct4 (shown in red) and is predicted to bind to Gmnn (shown in green). Oct4 inhibits COUP-TFII (shown in red) and induces expression of mir-302 (shown in blue), which in turn, inhibits COUPT-TFII (shown in red).

Automatic matches of the figure's words to Homo sapiens gene names (unchecked): GMNN, NANOG, SMARCD3, MYC
